Candidate Homo sapiens genes, from OCR of the figure and alias matching: IFITM5, ARL1, LPAR1, DYNLL1

Caption: Molecular mechanism of crosstalk between the BR, auxin and GA signaling pathways which enables regulation of various physiological and developmental processes in rice and other monocots. Transcription factors are shown as ovals, other proteins are depicted as rectangles. Green arrows indicate stimulation, whereas red lines with the bullet points represent suppression. Detailed description is given in the text.
Paper: Exploring the Brassinosteroid Signaling in Monocots Reveals Novel Components of the Pathway and Implications for Plant Breeding. Damian Gruszka. Int J Mol Sci. 2020 Jan;21(1):354. PMC6982108, F3
Pathway figure: Molecular mechanism of crosstalk between the BR, auxin and GA signaling pathways which enables regulation of various physiological and developmental processes in rice and other monocots
